High-throughput cluster 387
Organism: Saccharomyces cerevisiae S288C
Source: YHTP2008, clusters from affinity purification and mass spectrometry

Subunits:
1. PET112
2. YMR293C